An Integrated Approach of the Potential Underlying Molecular Mechanistic Paradigms of SARS-CoV-2-Mediated Coagulopathy
An Integrated Approach of the Potential Underlying Molecular Mechanistic Paradigms of SARS-CoV-2-Mediated Coagulopathy. Anmol Goyal, et al. Indian J Clin Biochem. 2021 Apr 15 :1-17. PMC8047580, F3

The hypothetical explanation of crucial mechanism for SARS-CoV-2 infection supported hypoxia which is accountable for the induction of coagulation cascade - a Due to SARS-CoV-2 infection in the alveoli of lungs, the phenomenon of oxygen exchange becomes disturbed due to deposition of proteinaceous liquid and fluid in the alveoli and interstitial space respectively and the capillaries become leaky. The resulting condition causes the deprivation of an adequate oxygen supply at the tissue level, generally known as hypoxia, b. the alveolar hypoxia signal is propagated retrogradely along the vascular endothelium and thereby also conveys its damaging effects on vasculature directly by activation of varied signalling cascades, c. In the endothelial cell, hyoxia as a stress signal induces major molecular sensors, mainly HIF-1 by activating PI3K/AKT/mTOR pathway which subsequently causes recruitment of HIF-1 α and β in complex with CBP and p300 transcriptional coactivators to the nucleus, d. Further, HIF-1 α and β in complex with CBP and p300 binds to the region of HRE and thereby enhance the gene expression of HIF-1, e. the activated HIF-1 in the endothelial cells mediates TLR3 signalling through eRNAs as ligands which causes the nuclear translocation of transcription factors, namely, NF-κB and AP-1, e. the stimulation of TLR3/TRIF signalling pathway causes the activation of NF-κB, f. Consecutively, TLR3/TRAF6/TAK signalling cascade also supports AP-1 induction, g. All together, these signalling mechanisms may affect coagulation cascade, for example, HIF-1 prompts neutrophil activation which in turn, form NETs via PAD4-mediated histone citrullination responsible for inducing a strong coagulatory response, h. HIF-1 augments endothelial adhesion to fibrinogen via integrins which induces platelet activation and aggregation, essential for thrombosis, i. Moreover, activated HIF-1 upregulates the expression of TF and thereby, leads to TF dependent coagulation pathway. At the same time, HIF-1α also inhibits thrombomodulin-protein C, an anticoagulant system in addition to plasminogen activator of fibrinolysis. Subsequently, this contributes to enhance the pro-coagulant activity of endothelial cells, j. Likewise, HIF-1 induced both NF-κB and AP-1 also facilitates TF dependent (extrinsic) coagulation pathway dependable for clot formation. The dashed arrow( ) designates mechanistic pathway undergo through numerous steps and solid arrow ( ) specify common transformations from one active component to another. Green arrow ( ) describes activation whereas red blunt arrow ( ) indicates inhibition. Abbreviations– SARS-CoV-2– severe acute respiratory syndrome coronavirus 2, NF-κB– nuclear factor- kappa B, HIFs– hypoxia inducible factors, HIFs-α and β– hypoxia inducible factors α and β, PI3K– phosphoinositide 3-kinases, AKT– protein kinase B, mTOR– The mammalian target of rapamycin, CBP– CREB binding protein, p300– E1A binding protein 300, HRE– hypoxia response element, TLR3– toll like receptors 3, eRNAs– extracellular RNAs, AP-1– activator protein 1, TRIF– TIR-domain-containing adapter-inducing interferon-β, TRAF6– Tumor necrosis factor receptor-associated factor 6, TAK– Transforming growth factor β (TGFβ)-activated kinase, NETs– neutrophil extracellular traps, PAD4– peptidylarginine deiminase 4, TF– tissue factor

Automatic matches of the figure's words to Homo sapiens gene names (unchecked): MTOR, TLR3, HIF1A, TRAF6, TF, PLG, ACE2
